MNXR182696: ALCOHOL-DEHYDROGENASE-NADP+-RXN.c.cornexp.NADP_NADPH_PHYTOL_RETINAL

Reaction: all-trans-retinal (MNXM1364167) + NADPH (MNXM738702) = phytol (MNXM2712) + NADP(+) (MNXM5)
Not balanced or not checked.
EC numbers: 1.1.1.71 (alcohol dehydrogenase [NAD(P)(+)])

The same reaction in each source database:
- ModelSEED rxn39031 (ALCOHOL-DEHYDROGENASE-NADP+-RXN.c.cornexp.NADP_NADPH_PHYTOL_RETINAL): NADP + Phytol = NADPH + 11 H+ + Retinal
